Immt: innate immunity interactions
Curated in InnateDB. Organism: Mus musculus.

- Eed interacts with Immt (physical association). coimmunoprecipitation, stem cell, embryo, PMID 24457600; affinity chromatography technology, PMID 24457600